Metabolism is a key feature of every quiescent cell
Targeting T Cell Metabolism for Improvement of Cancer Immunotherapy. Thibault Le Bourgeois, et al. Front Oncol. 2018;8:237. PMC6085483, F1

Metabolism is a key feature of every quiescent cell. Quiescent cells generate ATP by glycolysis and OXPHOS. Metabolism can be weighted toward anabolic reactions or toward catabolic reactions. Glucose is one of the main nutrients from which all types of cells generate energy. Glycolysis converts glucose into pyruvate via sequential enzymatic reactions, which lead to the generation of intermediate metabolites that can enter other pathways, such as the PPP. These coordinated metabolic processes are critical for successful biosynthesis and cell growth. Pyruvate generated from glycolysis can enter the mictochondria and can be converted into acetyl-CoA entering the TCA cycle or can be converted into lactate in the cytoplasm and excreted from the cell. Glycolysis also helps in the maintenance of the NAD+–NADH redox balance. Cells also use glutamine (Gln), which is metabolized by glutaminolysis, and lipids (TG, FA, and glycerol), which are metabolized by fatty acid oxidation. The intermediates produced by these catabolic processes enter the TCA cycle. The TCA cycle provides key substrates for biosynthesis, such as citrate, which can be exported to the cytosol and form the basis for FAS, whereas OXPHOS generates a high number of ATP thereby providing the high levels of energy required for cell growth. Abbreviations: α-KG, alpha-ketoglutarate; A-CoA, acetyl coenzyme A; Aconit, aconitase; Akt, protein kinase B; AMP, adenosine monophosphate; ATP, adenosine triphosphate; AMPK, AMP-activated protein kinase; Citr, citrate; FA, fatty acid; FA-CoA, fatty acyl coenzyme A; FAS, fatty acid synthesis; Fum, fumarate; Gln, glutamine; Glu, glutamate; Isocitr, isocitrate; Mal, malate; MAPK, mitogen-activated protein kinase; mTOR, mechanistic/mammalian target of rapamycin; NADH, nicotinamide adenine dinucleotide reduced; OA, oxaloacetate; OXPHOS, oxidative phosphorylation; PI3K, phosphatidylinositol-4,5-bisphosphate 3-kinase; PPP, pentose phosphate pathway; S-CoA, succinyl-coenzyme A; Succ, succinate; TCA cycle, tricarboxylic acid cycle; TG, triglyceride.

Candidate Homo sapiens genes, from OCR of the figure and alias matching: FAS, TG, MTOR, MAL
